BUD13: pathway-derived functional interactions
Reactome functional interaction network. Organism: Homo sapiens.

BUD13 acts on [catalysis, same complex, shared input] AQR, BCAS2, BUD31, CCDC12, CDC5L, CRNKL1, CTNNBL1, CWC15, CWC22, CWC27, DHX16, EIF4A3, GPKOW, HSPA8, ISY1, PLRG1, PPIE, PPIL1, PPIL2, PPIL3, PRCC, PRPF19, RBM22, RNF113A, SNW1, XAB2, ZNF830.
BUD13 acts on [catalysis, shared input] CASC3, CWC25, DHX35, DHX38, GPATCH1, MAGOH, MAGOHB, NSRP1, PPIG, PPIL4, PPWD1, RBM8A, SYF2, UPF3B, WDR70, YJU2.
BUD13 acts on and is acted on by [catalysis, same complex, shared input] PQBP1, WBP11.
BUD13 is acted on by [catalysis, same complex, shared input] ALYREF, CDC40, CHERP, DDX23, DDX39B, DDX42, DDX46, DDX5, DHX15, DHX9, EFTUD2, FUS, GTF2F1, GTF2F2, HNRNPA1, HNRNPA2B1, HNRNPA3, HNRNPC, HNRNPD, HNRNPF, HNRNPH1, HNRNPH2, HNRNPK, HNRNPL, HNRNPM, HNRNPR, HNRNPU, IK, MTREX, NCBP1, NCBP2, PCBP1, PCBP2, PHF5A, POLR2A, POLR2B, POLR2C, POLR2D, POLR2E, POLR2F, POLR2G, POLR2H, POLR2I, POLR2J, POLR2K, POLR2L, PRPF6, PRPF8, PTBP1, PUF60, RBM10, RBM17, RBMX, SF3A1, SF3A2, SF3A3, SF3B1, SF3B2, SF3B3, SF3B4, SF3B5, SF3B6, SMNDC1, SMU1, SNRNP200, SNRNP40, SNRPA1, SNRPB, SNRPB2, SNRPD1, SNRPD2, SNRPD3, SNRPE, SNRPF, SNRPG, SNRPN, SRRM1, SRRM2, SRRT, SRSF1, SRSF10, SRSF11, SRSF12, SRSF2, SRSF3, SRSF4, SRSF5, SRSF6, SRSF7, SRSF8, SRSF9, TCERG1, TRA2B, TXNL4A, U2AF1, U2AF1L4, U2AF2, U2SURP, YBX1.
BUD13 is acted on by [catalysis, shared input] LSM2, LSM3, LSM4, LSM5, LSM6, LSM7, LSM8, PPIH, PRP4K, PRPF3, PRPF31, PRPF4, PRPF40A, RBM25, RBM39, RBM42, RBM5, SART1, SNRNP27, SNRNP70, SNRPA, SNRPC, SNU13, USP39.
BUD13 is functionally linked, without direction, to [same complex, shared input] ACIN1, MFAP1, PNN, PRPF38A, RNPS1, SAP18, UBL5, WBP4, ZMAT2.
BUD13 is functionally linked, without direction, to [same complex] RBMX2, SNIP1.